MNXR204484: reaction in the MetaNetX namespace

Reaction: cerivastatin-M1 (MNXM1582202) [side 1] = cerivastatin-M1 (MNXM1582202) [side 2]
Mass and charge balanced. Transport between compartments.
Compounds:
- cerivastatin-M1 (MNXM1582202; vmhM:crvsm1), C24H29FNNaO5, charge 0, SMILES CC(C)C1=NC(C(C)C)=C(CO)C(C2=CC=C(F)C=C2)=C1C=CC(O)CC(O)C(=O)[O-].[Na+]

The same reaction in each source database:
- VMH CRVS1tev: cerivastatin-M1 [cytosol] => cerivastatin-M1 [extracellular]
- VMH CRVSM1te: cerivastatin-M1 [cytosol] => cerivastatin-M1 [extracellular]
- VMH CRVSM1tepp: cerivastatin-M1 [cytosol] => cerivastatin-M1 [periplasm]
- VMH CRVSM1tex: cerivastatin-M1 [extracellular] => cerivastatin-M1 [periplasm]
